Target: Interleukin-5 receptor
Class: catalytic receptor
Family: IL-3 receptor family
Subunits: Interleukin 5 receptor, α subunit|Cytokine receptor common β subunit

Ligands:
Endogenous: IL-5 [IL5] (agonist; human)
YM90709 (antagonist, selective; human; PMID 12469943)